# Mupadolimab (USAN)
KEGG drug D12166

Properties:
- Formula: C6532H10108N1722O2051S42
- Exact mass: 146832.7857
- Mol weight: 146923.26
- Type: Monoclonal antibody

Efficacy:
- Anti-infective, Antineoplastic

Comment:
- Treatment of cancers and immunotherapy of COVID-19 and other infectious diseases

Cross-references:
- CAS: 2451856-97-4
- PubChem: 497620579
- » Japanese version   » Back
